MAP3K10 (mitogen-activated protein kinase kinase kinase 10)
Signalling relations curated in SPIKE. Organism: Homo sapiens.

Member of: MLKs (family)
Interacts with: PHB1 (IP) [PMID 16713569]; MAP3K21 (Y2H) [PMID 20936779]; RACGAP1 (IP) [PMID 16713569]; ABL2 (Y2H) [PMID 20936779]; HTT (IP) [PMID 16713569]; KIFAP3 (IP) [PMID 16713569]